# D-erythro-7,8-dihydroneopterin triphosphate epimerase (folX, b2303, UniProt P0AC19); also called Dihydroneopterin triphosphate 2'-epimerase

Organism: Escherichia coli K-12 MG1655
EC: 5.1.99.7
General function: Involved in dihydroneopterin aldolase activity
Specific function: Catalyzes the epimerization of carbon 2' of the side chain of dihydroneopterin triphosphate (H2NTP) to form dihydromonapterin triphosphate (H2MTP)

## Metabolites
7,8-dihydroneopterin 3'-triphosphate; Dihydromonapterin-triphosphate; Dihydroneopterin triphosphate

## Gene Ontology
Function: aldehyde-lyase activity; carbon-carbon lyase activity; catalytic activity; dihydroneopterin aldolase activity; lyase activity
Process: cellular aromatic compound metabolic process; cellular metabolic process; folic acid and derivative metabolic process; metabolic process

## References
PMID 9182560, PMID 9278503, PMID 9006053, PMID 9651328, PMID 16738553, PMID 10378270, PMID 9205837